Organism: Homo sapiens
Source: DisGeNet, disease

Members (8):
1. ATR, CCND1, FHIT, OGG1, SULT1A1, TP53, VEGFA, WWOX

Category: Urologic Neoplasms